sesquiterpenes biosynthetic gene cluster (FunBGCs FBGC00441)

Organism: Metarhizium guizhouense ARSEF 977
Core enzymes: TC (Class1)

Genes, in cluster order
- MguBTPSL (MGU_11447; KID81182.1; 348 aa, +): terpene synthase MguBTPSL

References: PMID 31239482, doi:10.1038/s41598-019-45532-1